Molybdopterin biosynthesis in Synechococcus sp. (strain CC9902)

Class: Cofactor biosynthesis

Member: GTP 3',8-cyclase, gene moaA (Syncc9902_2269), UniProt Q3AVP9, EC 4.1.99.22
  GTP + AH2 + S-adenosyl-L-methionine = (8S)-3',8-cyclo-7,8-dihydroguanosine 5'-triphosphate + 5'-deoxyadenosine + L-methionine + A + H(+) [RHEA:49576]
  Cofactors: [4Fe-4S] cluster
  Evidence for the pathway: by sequence model
Member: Cyclic pyranopterin monophosphate synthase, gene moaC (Syncc9902_2276), UniProt Q3AVP2, EC 4.6.1.17
  (8S)-3',8-cyclo-7,8-dihydroguanosine 5'-triphosphate = cyclic pyranopterin phosphate + diphosphate [RHEA:49580]
  Function: Catalyzes the conversion of (8S)-3',8-cyclo-7,8-dihydroguanosine 5'-triphosphate to cyclic pyranopterin monophosphate (cPMP).
  Evidence for the pathway: by sequence model
